Reaction: squalene (MNXM1363956) + a reduced two electron carrier (MNXM36) + O2 (MNXM735438) = (S)-2,3-epoxysqualene (MNXM727928) + Acceptor (MNXM8975) + H2O (WATER)
Not balanced or not checked.

The same reaction in each source database:
- ModelSEED: O2 + Supraene + Donor-H2 = H2O + Squalene 2,3-oxide + Acceptor

Names: squalene-2,3-epoxidase; SQUALENE-MONOOXYGENASE-RXN.e; squalene 2,3-oxidocyclase; squalene epoxidase; squalene hydroxylase; squalene monooxygenase; squalene oxydocyclase; squalene,hydrogen-donor:oxygen oxidoreductase (2,3-epoxidizing); squalene-2,3-epoxide cyclase
EC numbers: 1.14.99.7 (Transferred entry: 1.14.14.17)
Source identifiers: ModelSEED rxn38712
MetaNetX MNXR182545
